Pathway figure: NO signaling mediating NMDA-R activation in the central nucleus of the IC
Paper: Puncta of Neuronal Nitric Oxide Synthase (nNOS) Mediate NMDA Receptor Signaling in the Auditory Midbrain. Bas M.J. Olthof, et al. J Neurosci. 2019 Jan 30;39(5):876-887. PMC6382984, Figure 6
Text mining of the figure suggests these Homo sapiens genes: GRIN1, GRIN3B, GRIN2C, GRIN2D, GRIN3A, GRIN2A, GRIN2B, DLG4, SLC32A1, SLC17A6, SGCB

Caption: Schematic representation of NO signaling mediating NMDA-R activation in the central nucleus of the IC. A presynaptic glutamatergic terminal containing both VGluT1 and VGluT2 is in close apposition to a postsynaptic multiprotein complex consisting of NMDA-R, nNOS, and sGC attached to the scaffold protein PSD95. Initial depolarization by glutamate binding to AMPA receptor allows the activation of the NMDA-R. Calcium ions enter the cell through the NMDA-R and activate nNOS (via calmodulin not shown), leading to the synthesis of NO. NO in turn activates sGC which produces the second messenger cGMP. Other excitatory and inhibitory terminals not terminating on NOSergic multiprotein complexes are shown. Note also the presence of a separate pool of NMDA-Rs not linked to the NO signaling pathway.
